# probable decarboxylase (PA2108)

Organism: Pseudomonas aeruginosa PAO1
Location: Cytoplasmic Membrane
Specific function: magnesium ion binding, catalytic activity, thiamine pyrophosphate binding

## Gene Ontology
Function: magnesium ion binding; catalytic activity; thiamine pyrophosphate binding